Kinetic measurements of one enzymatic reaction
Escherichia coli: 2-succinyl-6-hydroxy-2,4-cyclohexadiene-1-carboxylate synthase (EC 2.2.1.9 4.2.99.20), menD (P17109). Source: Steady-state kinetics and molecular evolution of Escherichia coli MenD [(1R,6R)-2-succinyl-6-hydroxy-2,4-cyclohexadiene-1-carboxylate synthase], an anomalous thiamin diphosphate-dependent decarboxylase-carboligase (PMID 14621995).
  - forward direction; cofactor Thiamine diphosphate, Mn2+; rate law Hill Cooperativity; recombinant; pH 8.5, 25 °C; kcat/Km(Isochorismate) 1.1e+04 ± 1000 M^-1 s^-1, Vmax 1.54e-08 M s^-1, S_half(Isochorismate) 1.55e-05 ± 3e-07 M, kcat 0.1667 s^-1, concentration(unknown compound) 9e-08 M, Hill coefficient(Isochorismate) 2.6 ± 0.1
  - forward direction; rate law Hill Cooperativity; recombinant; pH 8.5, 25 °C; concentration(unknown compound) 9e-08 M, kcat/Km(2-Oxoglutarate) 1e+04 ± 1000 M^-1 s^-1, Vmax 1.54e-08 M s^-1, Hill coefficient(2-Oxoglutarate) 1.6 ± 0.1, concentration(2-Oxoglutarate) 0 to 0.0001 M, S_half(2-Oxoglutarate) 1.71e-05 ± 2e-07 M, kcat 0.1667 s^-1
  - forward direction; cofactor Mn2+, Thiamine diphosphate; rate law Hill Cooperativity; recombinant; pH 8.5, 25 °C; kcat 0.1667 s^-1, Vmax 1.54e-08 M s^-1, concentration(unknown compound) 9e-08 M, S_half(Thiamine diphosphate) 4.28e-06 ± 9e-08 M, Hill coefficient(Thiamine diphosphate) 1, kcat/Km(Thiamine diphosphate) 4e+04 ± 3000 M^-1 s^-1
  - forward direction; cofactor Thiamine diphosphate, Mn2+; rate law Hill Cooperativity; recombinant; pH 8.5, 25 °C; kcat/Km(Mn2+) 180 ± 11 M^-1 s^-1, concentration(unknown compound) 9e-08 M, S_half(Mn2+) 0.00095 ± 3e-05 M, Vmax 1.54e-08 M s^-1, Hill coefficient(Mn2+) 2 ± 0.1, kcat 0.1667 s^-1

Reaction: 2-Oxoglutarate + Isochorismate <-> Pyruvate + CO2 + 2-Succinyl-6-hydroxy-2,4-cyclohexadiene-1-carboxylate (SABIO-RK)